D-alanine degradation in Escherichia coli O8 (strain IAI1)

Class: Amino-acid degradation

Sub-pathway: NH(3) and pyruvate from D-alanine
Step 1 of 1: D-amino acid dehydrogenase, gene dadA (ECIAI1_1206), UniProt B7LXA3, EC 1.4.99.-
  a D-alpha-amino acid + A + H2O = a 2-oxocarboxylate + AH2 + NH4(+) [RHEA:18125]
  Cofactors: FAD
  Function: Oxidative deamination of D-amino acids.
